# Alpha-1,3-mannosyl-glycoprotein 4-beta-N-acetylglucosaminyltransferase B (gene MGAT4B, UniProt Q9UQ53, HMDBP06337, locus 5q35); also called GlcNAc-T IVb, GnT-IVb, N-acetylglucosaminyltransferase IVb, N-glycosyl-oligosaccharide-glycoprotein N-acetylglucosaminyltransferase IVb, UDP-N-acetylglucosamine: alpha-1,3-D-mannoside beta-1,4-N-acetylglucosaminyltransferase IVb

Organism: Homo sapiens
Type: enzyme
EC: 2.4.1.145
Location: Golgi apparatus membrane; Single-pass type II membrane protein
General function: Involved in transferase activity, transferring hexosyl groups
Specific function: Glycosyltransferase that participates in the transfer of N-acetylglucosamine (GlcNAc) to the core mannose residues of N-linked glycans. Catalyzes the formation of the GlcNAcbeta1-4 branch on the GlcNAcbeta1-2Manalpha1-3 arm of the core structure of N-linked glycans. Essential for the production of tri- and tetra-antennary N-linked sugar chains. Has lower affinities for donors or acceptors than MGAT4A, suggesting that, under physiological conditions, it is not the main contributor in N-glycan biosynthesis.
Domains: Glyco_transf_54 (PF04666)

## Reactions
Uridine diphosphate-N-acetylglucosamine + 3-(2-(N-acetyl-beta-D-glucosaminyl)-alpha-D-mannosyl)-beta-D-mannosyl-R = Uridine 5'-diphosphate + 3-(2,4-bis(N-acetyl-beta-D-glucosaminyl)-alpha-D-mannosyl)-beta-D-mannosyl-R (experimental data)
UDP-N-acetyl-D-glucosamine+ = UDP+ (experimental data; R05987)

## Pathways
N-Glycan biosynthesis (map00510); protein glycosylation

## Associated metabolites
Uridine diphosphate-N-acetylglucosamine; Uridine 5'-diphosphate

## Gene Ontology
Biological process: N-glycan processing; post-translational protein modification; protein N-linked glycosylation via asparagine
Cellular component: Golgi membrane; integral to membrane
Component: membrane; cell part
Function: catalytic activity; transferase activity, transferring hexosyl groups; transferase activity; transferase activity, transferring glycosyl groups
Molecular function: metal ion binding; alpha-1,3-mannosylglycoprotein 4-beta-N-acetylglucosaminyltransferase activity
Process: metabolic process; primary metabolic process; carbohydrate metabolic process

## References
PMID 15489334, PMID 17974005, PMID 12975309, PMID 16434023, PMID 17006639, PMID 10372966